Estradiol
Xenopus laevis, Comparative Toxicogenomics Database, MeSH D004958

Estradiol affects the expression of mRNA:
- ACOD1LB.L, APLN, CCNG1, GATD3.L, HGF, RPL9, TNNC2, TPM1, UBE2L3 (PMID 15364205)

Estradiol results in increased expression of mRNA:
- CYP19A1.L, FOXL2.S, VTGB1.L (PMID 35390692)
- ESR1 (PMID 16198636)
- ESR1.L (PMID 14643292)
- VTGA2.L (PMID 10028703)

Estradiol results in decreased expression of mRNA:
- AMH.S, CYP17A1.L, DMRT1.S, SOX9.L (PMID 35390692)

Estradiol results in decreased expression of protein:
- SOX9.L (PMID 35390692)

Estradiol results in increased activity of promoter:
- VTGA2.L (PMID 19720131)

Effects on cell and tissue processes:
- [Estradiol affects male gonad development] which results in decreased cell population proliferation, in Testis (PMID 35390692)
- [triadimefon affects estrogen metabolic process] which results in decreased abundance of Estradiol (PMID 32603964)
- [Estradiol affects male gonad development] which results in increased female gonad development, in Testis (PMID 35390692)
- Estradiol affects male gonad development, in Testis (PMID 35390692)
